# IAP
Organism: Homo sapiens
Source: UniProt family, family

Members (6):
BIRC2, BIRC3, BIRC5, BIRC7, BIRC8, XIAP